Regulator: APOBEC1 (apolipoprotein B mRNA editing enzyme catalytic subunit 1)
Species: Homo sapiens
Database: CollecTRI2
Regulator class: candidate transcription cofactor
Content: signed links from curated resources and from text mining of abstracts (ExTRI2); counts in brackets are statements of an increase or a decrease

Activated targets (7):
- APOB (apolipoprotein B): ExTRI2 (20 up, 12 down); PMID 18598372, 20348446, 7782342, 7989872, 9671452, 32729075, 10833526, 17010310 and 90 more
- EGFR (epidermal growth factor receptor): ExTRI2; PMID 17875695
- A1CF (APOBEC1 complementation factor): ExTRI2 (2 up, 0 down); PMID 16055734
- PTGS2 (prostaglandin-endoperoxide synthase 2): ExTRI2 (6 up, 1 down); PMID 23609497, 15480992, 17875695
- CXCL8 (C-X-C motif chemokine ligand 8): ExTRI2 (4 up, 0 down); PMID 25100733
- PPARD (peroxisome proliferator activated receptor delta): ExTRI2; PMID 17875695
- POU5F1 (POU class 5 homeobox 1): ExTRI2; PMID 34198163

Repressed targets (9):
- ASCL4 (achaete-scute family bHLH transcription factor 4): ExTRI2; PMID 38097707
- CETP (cholesteryl ester transfer protein): ExTRI2 (0 up, 2 down); PMID 17709636
- LCN2 (lipocalin 2): ExTRI2; PMID 38097707
- RIPK1 (receptor interacting serine/threonine kinase 1): ExTRI2; PMID 38097707
- IL17A (interleukin 17A): ExTRI2; PMID 31921471
- HAVCR1 (hepatitis A virus cellular receptor 1): ExTRI2; PMID 38097707
- CYP7A1 (cytochrome P450 family 7 subfamily A member 1): ExTRI2 (2 up, 1 down); PMID 19386592
- TPT1 (tumor protein, translationally-controlled 1): ExTRI2; PMID 24043250
- CD320 (CD320 molecule): ExTRI2; PMID 16798720

Targets with no sign in the literature, given a positive sign by the database's default rules (10):
- APOA4 (apolipoprotein A4): ExTRI2; PMID 12816761
- GLRA2 (glycine receptor alpha 2): ExTRI2; PMID 28611548
- GLRA3 (glycine receptor alpha 3): ExTRI2; PMID 28611548
- HNRNPAB (heterogeneous nuclear ribonucleoprotein A/B): ExTRI2; PMID 8999813
- LDLR (low density lipoprotein receptor): ExTRI2; PMID 9598833
- MTTP (microsomal triglyceride transfer protein): ExTRI2; PMID 21316344
- NAT1 (N-acetyltransferase 1): ExTRI2; PMID 9030685
- NF1 (neurofibromin 1): ExTRI2; PMID 11727199, 8602361
- PLGRKT (plasminogen receptor with a C-terminal lysine): ExTRI2; PMID 35383548
- RNF112 (ring finger protein 112): ExTRI2; PMID 33057101
